Ligand: Ccl13
Organism: Mus musculus

Receptors in cell-cell communication lists:
- Ackr1 (Atypical chemokine receptor 1): listed by Baccin 2020; secreted ligand; curators' verdict: scavenger
- Ackr2 (Atypical chemokine receptor 2): listed by Baccin 2020; secreted ligand; curators' verdict: scavenger